Text mining of the figure suggests these Homo sapiens genes: SLC16A1-AS1, NSUN2, GC

Caption: Mechanism of SLC16A1-AS1 in promoting GC proliferation via NSUN2-mediated m5C modification of GRP78 mRNAIn GC cells, SLC16A1-AS1 interacts with NSUN2 (an RNA methyltransferase) to form an RNA-protein complex, which enhances m5C methylation of GRP78 mRNA. Elevated SLC16A1-AS1 expression increases m5C modification levels on GRP78 mRNA, thereby stabilizing GRP78 transcripts and upregulating GRP78 expression. Consequently, this regulatory axis drives GC cell proliferation, highlighting a critical oncogenic role of the SLC16A1-AS1/NSUN2/GRP78 pathway in tumor progression (created with BioRender)
Paper: LncRNA SLC16A1-AS1 cooperates with NSUN2 to stabilize GRP78 mRNA via m5C modification in gastric cancer. Beiyao Zheng, et al. iScience. 2026 Feb 20;29(2). PMC12918222, F7
Pathway figure: LncRNA SLC16A1-AS1 cooperates with NSUN2 to stabilize GRP78 mRNA via m5C modification in gastric cancer
